Caption: Regulation of autophagy pathways in cell development of yeast (A) and plants (B) under normal and stress conditions. (A) This model for the mechanism of autophagy and its regulation has been established for yeast, where the process is triggered by amino acid starvation. Multiple signaling autophagy pathways converge at the expression and activity of autophagy genes ATG1 and ATG13. Autophagy is promoted by AMP-activated protein kinase (AMPK). Conversely, autophagy is inhibited by the target of rapamycin kinase (TOR), a central cell growth regulator that integrates growth factor and nutrient signals. Under nutrient sufficiency, high TOR activity prevents ATG13 activation by phosphorylating ATG13 Ser 757 and disrupting the interaction between ATG1 and ATG13. TOR, protein kinase A, AMK (AMP activated kinase), and GCN2 (General Control Nonderepressible2) are kinases operating in autophagy signaling pathway. Elongation initiation factor 2α (E2Fa) and the transcription factor GCN4 regulate expression of ATG1 and 13. (B) Potential TOR signaling pathways in Arabidopsis. The TOR complex, including TOR, RAPTOR, and LST8 (RAPTOR recruits substrates and presents them to TOR for phosphorylation, and LST8 stabilizes the TOR complex), senses and integrates multiple upstream signals such as nutrient starvation. TOR may serve as a negative regulator of autophagy. Some TOR substrates in plants have been identified, including: AML1 (Arabidopsis Mei2-like1, Mei2 is a meiosis signaling molecule that has been suggested to be a potential TOR substrate, also in yeast), EBP1 (ErbB – 3 epidermal growth factor receptor binding protein), S6K (ribosomal p70 S6 kinase), and Tap46 (a regulatory subunits of PP2A (protein 2 phosphatase type 2A), which is phosphorylated by TOR, suggesting that Tap46 is a direct substrate of TOR). These substrates may function to control translation, cell growth, and autophagy (modified from ).
Paper: Polyamines – A New Metabolic Switch: Crosstalk With Networks Involving Senescence, Crop Improvement, and Mammalian Cancer Therapy. Ewa Sobieszczuk-Nowicka, et al. Front Plant Sci. 2019;10:859. PMC6635640, F2
Pathway figure: Regulation of autophagy pathways in cell development of yeast (A) and plants (B) under normal and stress conditions
